E2F1: pathway-derived functional interactions
Reactome functional interaction network. Organism: Homo sapiens.

- E2F1 acts on [activation, expression control, inhibition, same complex, shared input] CEBPA.
- E2F1 acts on [activation, expression control, inhibition] CCND3.
- E2F1 acts on [activation, inhibition] TRIM28.
- E2F1 acts on [activation, same complex, shared input] TOPBP1.
- E2F1 acts on [activation, same reaction, shared input] E2F2, E2F3.
- E2F1 acts on [activation] MEF2C, PRMT5.
- E2F1 acts on [expression control, same reaction] MYBL2.
- E2F1 acts on [expression control] ACVR2B, ADAM15, AHI1, AIFM2, AMOTL2, ARF6, ARRB2, ASF1B, ATAD2, ATF3, ATXN7, BCAS3, BCL2L11, BEND3, BEND6, BLM, BMP7, BMPR1A, BRCA1, BRD9, BRIP1, BRME1, CAD, CAMKK2, CBX3, CBX5, CC2D1A, CCN1, CCNO, CDCA4, CDCA7L, CDK1, CDKN2C, CDT1, CHD7, CREB3L4, CRTAP, CTDSPL2, DCK, DEK, DHX9, DONSON, DTL, DUSP1, EPC1, EZH2, FADS1, FAF1, FANCA, FEN1, FOSL2, GABPB1, GLUD1, GORASP2, HDGF, HES4, HIPK3, HNRNPA3, HNRNPAB, HNRNPU, HSF2BP, IFT80, INSIG1, INTS7, IRF2BPL, ITGB1, JADE3, JUND, KLF11, KLF13, LCOR, LHX2, LRIF1, LRRC8A, MACROH2A1, MAMSTR, MAP3K5, MCM3, MCM4, MCM7, MESP2, MIDEAS, MSH6, MSL2, NDRG1, NEDD4, NOP53, NPM1, NR1D2, NR2C2, NR4A1, NUDT1, NUSAP1, OGG1, OSR2, PAWR, PCBD2, PIAS2, POGK, POLE, PRKDC, PRMT3, PRMT6, PRR11, PTGS2, PTMA, PTPN1, RAC1, RAD51C, RASSF1, RBBP8, RBM14, RBM15, RDX, RELT, RFC4, RPS6KA4, RRM2, RRP1B, SET, SFR1, SIAH2, SIK1, SKIL, SKP2, SLTM, SMAD2, SMYD2, SNRPA, SNX5, SPEN, SPHK1, SRSF1, SRSF10, SRSF3, STAT5A, STK24, STK4, SUPT4H1, TADA2A, TEAD1, TEAD4, TFRC, TMEM106C, TNFAIP8, TRIM33, TRIM37, TRIO, TRIP13, TUBA1B.
- E2F1 acts on [expression control] TYMS, UBE2T, UHRF1, USP13, WASL, YWHAZ, ZBTB25, ZFP36L2, ZNF341, ZNF496, ZNF672, ZNF696.
- E2F1 acts on and is acted on by [activation, expression control] RPS6KB1.
- E2F1 acts on and is inhibited (-) by [activation, expression control, inhibition, same complex, shared input] RB1, RBBP4.
- E2F1 acts on and is inhibited (-) by [activation, expression control, inhibition] E2F7, LIN54.
- E2F1 acts on and is inhibited (-) by [activation, inhibition, same complex, shared input] HDAC1.
- E2F1 acts on and is inhibited (-) by [activation, inhibition] E2F4, E2F5, E2F6, HBP1, LIN37, LIN52, LIN9, NFATC1, NFATC2, NFATC3, RBL1, RBL2, SIRT1, SMARCA2.
- E2F1 acts on and is inhibited (-) by [expression control, inhibition, same complex, same reaction, shared input] TFDP1.
- E2F1 acts on and is inhibited (-) by [expression control, inhibition] CCNE2, CDKN1B.
- E2F1 inhibits (-) [inhibition, same complex, shared input] SPI1.
- E2F1 inhibits (-) [inhibition] CEBPB, STAT3, TBP.
- E2F1 is acted on by [activation] ATM, CCNA2.
- E2F1 is acted on by [expression control, same complex, same reaction, shared input] SP1.
- E2F1 is acted on by [expression control] ESR1.
- E2F1 is functionally linked, without direction, to [activation, inhibition, same complex, shared input] CDK2.
- E2F1 is functionally linked, without direction, to [activation, inhibition, same reaction] CCND1.
- E2F1 is functionally linked, without direction, to [activation, inhibition] CCND2, CCNE1, CDK4, CDK6.
- E2F1 is functionally linked, without direction, to [same complex, same reaction, shared input] KAT2B.
- E2F1 is functionally linked, without direction, to [same complex, shared input] AATF, DNMT1, ELF1, HDAC3, SUV39H1.
- E2F1 is functionally linked, without direction, to [same complex] NDN, NSMCE3.
- E2F1 is functionally linked, without direction, to [same reaction] CREBBP, EP300, MAML1, MAML2, MAML3, MAX, MYC, MYOD1, NOTCH1, RBPJ, SNW1, TP53.
- E2F1 is functionally linked, without direction, to [shared input] GSC, NGF, NGFR, SORT1.
- E2F1 is inhibited by (-) [activation, inhibition, same complex, same reaction, shared input] TFDP2.
- E2F1 is inhibited by (-) [inhibition] CDKN1A, CDKN2A.